Reaction: a monoglyceride + phosphate = Lysophosphatidates + H2O
Not balanced or not checked.

The same reaction in each source database:
- ModelSEED: H2O + Lysophosphatidates = Phosphate + Monoacylglycerols

Names: RXNQT-4375.c
EC numbers: 3.1.3.-
Source identifiers: ModelSEED rxn28963
MetaNetX MNXR178622
